Curated chemical-gene interactions, Comparative Toxicogenomics Database
Organism: Mus musculus

The compound results in decreased expression of protein:
- Myd88, Sqstm1 (PMID 34811946)

Interactions in context:
- [the compound co-treated with Paraquat] results in increased expression of BECN1 protein (PMID 34811946)
- the compound inhibits the reaction [Paraquat results in decreased activity of CASP3 protein] (PMID 34811946)
- the compound inhibits the reaction [[Air Pollutants results in increased abundance of Particulate Matter] which results in decreased expression of CAT protein] (PMID 35795853)
- the compound inhibits the reaction [Paraquat results in decreased activity of CAT protein] (PMID 34811946)
- the compound inhibits the reaction [[Air Pollutants results in increased abundance of Particulate Matter] which results in increased expression of CXCL1 mRNA] (PMID 35795853)
- the compound inhibits the reaction [[Air Pollutants results in increased abundance of Particulate Matter] which results in increased expression of CXCL1 protein] (PMID 35795853)
- the compound inhibits the reaction [Paraquat results in decreased activity of DAO protein] (PMID 34811946)
- the compound inhibits the reaction [Paraquat results in increased expression of DNM1L protein] (PMID 34811946)
- the compound inhibits the reaction [Paraquat results in increased expression of FBXO32 mRNA] (PMID 34811946)
- the compound inhibits the reaction [Paraquat results in increased expression of FIS1 protein] (PMID 34811946)
- the compound inhibits the reaction [Paraquat results in increased expression of FOXO1 mRNA] (PMID 34811946)
- the compound inhibits the reaction [Paraquat results in increased expression of GCG protein] (PMID 34811946)
- the compound inhibits the reaction [Paraquat results in increased expression of H2AX protein] (PMID 34811946)
- the compound inhibits the reaction [Paraquat results in decreased expression of IGF1 protein] (PMID 34811946)
- the compound inhibits the reaction [[Air Pollutants results in increased abundance of Particulate Matter] which results in increased expression of IL1B mRNA] (PMID 35795853)
- the compound inhibits the reaction [[Air Pollutants results in increased abundance of Particulate Matter] which results in increased expression of IL1B protein] (PMID 35795853)
- the compound inhibits the reaction [Paraquat results in increased expression of IL1B mRNA] (PMID 34811946)
- the compound inhibits the reaction [Paraquat results in increased expression of IL1B protein] (PMID 34811946)
- the compound inhibits the reaction [Paraquat results in increased expression of IL6 mRNA] (PMID 34811946)
- the compound inhibits the reaction [Paraquat results in increased expression of IL6 protein] (PMID 34811946)
- [the compound co-treated with Paraquat] results in increased lipidation of MAP1LC3B protein (PMID 34811946)
- the compound inhibits the reaction [Paraquat results in decreased expression of MKI67 protein] (PMID 34811946)
- the compound inhibits the reaction [Paraquat results in increased activity of MPO protein] (PMID 34811946)
- Paraquat inhibits the reaction [the compound results in decreased expression of MYD88 protein] (PMID 34811946)
- the compound inhibits the reaction [[Air Pollutants results in increased abundance of Particulate Matter] which results in increased expression of MYD88 mRNA] (PMID 35795853)
- the compound inhibits the reaction [[Air Pollutants results in increased abundance of Particulate Matter] which results in increased expression of MYD88 protein] (PMID 35795853)
- the compound inhibits the reaction [Paraquat results in increased expression of NDUFB8 protein] (PMID 34811946)
- the compound inhibits the reaction [[Air Pollutants results in increased abundance of Particulate Matter] which results in increased expression of NLRP3 mRNA] (PMID 35795853)
- the compound inhibits the reaction [[Air Pollutants results in increased abundance of Particulate Matter] which results in increased expression of NLRP3 protein] (PMID 35795853)
- the compound inhibits the reaction [Paraquat results in increased expression of OPA1 protein] (PMID 34811946)
- [Paraquat co-treated with the compound] results in increased expression of PARP1 protein (PMID 34811946)
- the compound inhibits the reaction [Paraquat results in increased expression of PYY protein] (PMID 34811946)
- the compound promotes the reaction [Paraquat results in decreased expression of SQSTM1 protein] (PMID 34811946)
- the compound inhibits the reaction [[Air Pollutants results in increased abundance of Particulate Matter] which results in increased expression of TGFB1 mRNA] (PMID 35795853)
- the compound inhibits the reaction [[Air Pollutants results in increased abundance of Particulate Matter] which results in increased expression of TGFB1 protein] (PMID 35795853)
- the compound inhibits the reaction [[Air Pollutants results in increased abundance of Particulate Matter] which results in increased expression of TLR4 mRNA] (PMID 35795853)
- the compound inhibits the reaction [[Air Pollutants results in increased abundance of Particulate Matter] which results in increased expression of TLR4 protein] (PMID 35795853)
- the compound inhibits the reaction [[Air Pollutants results in increased abundance of Particulate Matter] which results in increased expression of TNF mRNA] (PMID 35795853)
- the compound inhibits the reaction [[Air Pollutants results in increased abundance of Particulate Matter] which results in increased expression of TNF protein] (PMID 35795853)
- the compound inhibits the reaction [Paraquat results in increased expression of TNF mRNA] (PMID 34811946)
- the compound inhibits the reaction [Paraquat results in increased expression of TNF protein] (PMID 34811946)
- the compound inhibits the reaction [[Air Pollutants results in increased abundance of Particulate Matter] which results in increased expression of TRAF6 mRNA] (PMID 35795853)
- the compound inhibits the reaction [[Air Pollutants results in increased abundance of Particulate Matter] which results in increased expression of TRAF6 protein] (PMID 35795853)
- the compound inhibits the reaction [Paraquat results in increased expression of TRIM63 mRNA] (PMID 34811946)
- the compound promotes the reaction [Paraquat results in increased phosphorylation of TRP53 protein] (PMID 34811946)
- the compound inhibits the reaction [Paraquat results in increased expression of UQCRFS1 protein] (PMID 34811946)

Effects on cell and tissue processes:
- the compound inhibits the reaction [Paraquat results in increased apoptotic process], in Jejunum (PMID 34811946)
- the compound promotes the reaction [[Paraquat affects autophagosome assembly] which results in increased autophagosome], in Jejunum (PMID 34811946)
- the compound inhibits the reaction [[Paraquat results in increased detection of oxidative stress] which results in increased abundance of Malondialdehyde], in Jejunum (PMID 34811946)
- the compound affects the reaction [Paraquat affects feeding behavior] (PMID 34811946)
- the compound inhibits the reaction [[[Air Pollutants results in increased abundance of Particulate Matter] which affects glutathione metabolic process] which results in decreased abundance of Glutathione], in Lung (PMID 35795853)
- the compound inhibits the reaction [Paraquat results in decreased glutathione peroxidase activity], in Jejunum (PMID 34811946)
- the compound inhibits the reaction [[Paraquat affects lactate metabolic process] which results in decreased abundance of Lactic Acid], in Jejunum (PMID 34811946)
- the compound inhibits the reaction [[Air Pollutants results in increased abundance of Particulate Matter] which results in increased leukocyte migration involved in inflammatory response], in Lung (PMID 35795853)
- the compound inhibits the reaction [[[Air Pollutants results in increased abundance of Particulate Matter] which results in increased leukocyte migration involved in inflammatory response] which results in increased macrophage migration], in Lung, Macrophages (PMID 35795853)
- the compound inhibits the reaction [[[Air Pollutants results in increased abundance of Particulate Matter] which results in increased leukocyte migration involved in inflammatory response] which results in increased neutrophil migration], in Lung, Neutrophils (PMID 35795853)
- the compound inhibits the reaction [Paraquat results in increased lymphocyte migration], in Jejunum (PMID 34811946)
- the compound inhibits the reaction [[Air Pollutants results in increased abundance of Particulate Matter] which results in increased macrophage migration], in Lung, Macrophages (PMID 35795853)
- the compound inhibits the reaction [Paraquat results in increased NADH dehydrogenase (ubiquinone) activity], in Jejunum (PMID 34811946)
- the compound inhibits the reaction [[Air Pollutants results in increased abundance of Particulate Matter] which results in increased neutrophil migration], in Lung, Neutrophils (PMID 35795853)
- the compound inhibits the reaction [[Paraquat affects reactive oxygen species metabolic process] which results in increased abundance of Reactive Oxygen Species], in Jejunum (PMID 34811946)
- the compound inhibits the reaction [Paraquat results in decreased sucrose alpha-glucosidase activity], in Jejunum (PMID 34811946)
- the compound inhibits the reaction [Paraquat results in increased superoxide dismutase activity], in Jejunum (PMID 34811946)

Compound: ST2825 (MeSH C525002)
